Pathway figure: Metabolic pathway differences between LLO118 and LLO56 and identification of mGPD2 as a candidate gene
Paper: Tonic TCR signaling inversely regulates the basal metabolism of CD4+ T Cells. Ashley A. Viehmann Milam, et al. Immunohorizons. ;4(8):485-497. PMC7500861, F5
Text mining of the figure suggests these Homo sapiens genes: GPD2, GPCPD1, GART, HK2, PRPS1, PPAT, PFKP, UMPS, LPCAT4, AGPAT5, UCK2, CDIPT, PLD3, PNPLA7, ALDH9A1, PSAT1, PLCG1, PIGA, UAP1, PHGDH, GLYCTK, PGK1, PGAM1, PIGL, PIK3CD, ACSS1, HEXA, SAT1, HGSNAT, ENO3, ACADL, ACACA, HAT1, PPT1, FASN, PKM, NANS, ME2, CMAS, GGT1, CAD, PLOD2, ADSL, GOT2, SDHB, ST3GAL6, PAICS, GLO1, DLD, IDH3A, DARS2, ALAS1, ALAD

Caption: Microarray data for LLO118 and LLO56 T cells activated in vivo by L. monocytogenes infection were analyzed on D7 post infection for metabolic pathway differences using the program Genes and Metabolites (GAM), revealing significant differences between the two T cells. The pathways upregulated in LLO118 are shown in blue, and those in LLO56 shown in red, with the intensity of the lines corresponding to the level of transcription. The enzymes involved in each step of the pathways are shown. For clarity, the substrates and products have been omitted. The inset highlights a key branch point between LLO118 and LLO56 T cells, highlighting mGPD2 as a candidate gene involved for the observed metabolic differences.
